Transport (part 4 of 10)

ModelSEED model template for human. Each reaction is followed by the functional roles that bring it into a model.

H2O [inside] + ATP [inside] + 1,2-(9Z,12Z,15Z-octadecatrienoyl)-sn-glycero-3-phosphoethanolamine [inside] => ADP [inside] + Phosphate [inside] + H+ [inside] + 1,2-(9Z,12Z,15Z-octadecatrienoyl)-sn-glycero-3-phosphoethanolamine [outside] (rxn18256; gapfilling)
H2O [inside] + ATP [inside] + 1-Hexadecanoyl-2-(9Z-octadecenoyl)-sn-glycero-3-phospho-1'-myo- inositol [inside] => ADP [inside] + Phosphate [inside] + H+ [inside] + 1-Hexadecanoyl-2-(9Z-octadecenoyl)-sn-glycero-3-phospho-1'-myo- inositol [outside] (rxn18257; gapfilling)
H2O [inside] + ATP [inside] + 1-16:0-2-18:2-phosphatidylinositol [inside] => ADP [inside] + Phosphate [inside] + H+ [inside] + 1-16:0-2-18:2-phosphatidylinositol [outside] (rxn18258; gapfilling)
H2O [inside] + ATP [inside] + 1-16:0-2-18:3-phosphatidylinositol [inside] => ADP [inside] + Phosphate [inside] + H+ [inside] + 1-16:0-2-18:3-phosphatidylinositol [outside] (rxn18259; gapfilling)
H2O [inside] + ATP [inside] + 1-(9Z-hexadecenoyl)-2-(9Z,12Z,15Z-octadecatrienoyl)-sn-glycero-3-phospho-(1'-myo-inositol) [inside] => ADP [inside] + Phosphate [inside] + H+ [inside] + 1-(9Z-hexadecenoyl)-2-(9Z,12Z,15Z-octadecatrienoyl)-sn-glycero-3-phospho-(1'-myo-inositol) [outside] (rxn18260; gapfilling)
H2O [inside] + ATP [inside] + 1-18:0-2-18:1-phosphatidylinositol [inside] => ADP [inside] + Phosphate [inside] + H+ [inside] + 1-18:0-2-18:1-phosphatidylinositol [outside] (rxn18261; gapfilling)
H2O [inside] + ATP [inside] + 1-18:0-2-18:2-phosphatidylinositol [inside] => ADP [inside] + Phosphate [inside] + H+ [inside] + 1-18:0-2-18:2-phosphatidylinositol [outside] (rxn18262; gapfilling)
H2O [inside] + ATP [inside] + 1-18:0-2-18:3-phosphatidylinositol [inside] => ADP [inside] + Phosphate [inside] + H+ [inside] + 1-18:0-2-18:3-phosphatidylinositol [outside] (rxn18263; gapfilling)
H2O [inside] + ATP [inside] + 1-(9Z-octadecenoyl)-2-(9Z,12Z-octadecadienoyl)-sn-glycero-3-phospho-(1'-myo-inositol) [inside] => ADP [inside] + Phosphate [inside] + H+ [inside] + 1-(9Z-octadecenoyl)-2-(9Z,12Z-octadecadienoyl)-sn-glycero-3-phospho-(1'-myo-inositol) [outside] (rxn18264; gapfilling)
H2O [inside] + ATP [inside] + 1,2-(9Z,12Z-octadecadienoyl)-sn-glycero-3-phospho-(1'-myo-inositol) [inside] => ADP [inside] + Phosphate [inside] + H+ [inside] + 1,2-(9Z,12Z-octadecadienoyl)-sn-glycero-3-phospho-(1'-myo-inositol) [outside] (rxn18265; gapfilling)
H2O [inside] + ATP [inside] + 1-(9Z-octadecenoyl)-2-(9Z,12Z,15Z-octadecatrienoyl)-sn-glycero-3-phospho-(1'-myo-inositol) [inside] => ADP [inside] + Phosphate [inside] + H+ [inside] + 1-(9Z-octadecenoyl)-2-(9Z,12Z,15Z-octadecatrienoyl)-sn-glycero-3-phospho-(1'-myo-inositol) [outside] (rxn18266; gapfilling)
H2O [inside] + ATP [inside] + 1-(9Z,12Z-octadecadienoyl)-2-(9Z,12Z,15Z-octadecatrienoyl)-sn-glycero-3-phospho-(1'-myo-inositol) [inside] => ADP [inside] + Phosphate [inside] + H+ [inside] + 1-(9Z,12Z-octadecadienoyl)-2-(9Z,12Z,15Z-octadecatrienoyl)-sn-glycero-3-phospho-(1'-myo-inositol) [outside] (rxn18267; gapfilling)
H2O [inside] + ATP [inside] + 1,2-(9Z,12Z,15Z-octadecatrienoyl)-sn-glycero-3-phospho-(1'-myo-inositol) [inside] => ADP [inside] + Phosphate [inside] + H+ [inside] + 1,2-(9Z,12Z,15Z-octadecatrienoyl)-sn-glycero-3-phospho-(1'-myo-inositol) [outside] (rxn18268; gapfilling)
H2O [inside] + ATP [inside] + 1-Hexadecanoyl-2-(9Z-octadecenoyl)-sn-glycero-3-phosphoserine [inside] => ADP [inside] + Phosphate [inside] + H+ [inside] + 1-Hexadecanoyl-2-(9Z-octadecenoyl)-sn-glycero-3-phosphoserine [outside] (rxn18269; gapfilling)
H2O [inside] + ATP [inside] + 1-16:0-2-18:2-phosphatidylserine [inside] => ADP [inside] + Phosphate [inside] + H+ [inside] + 1-16:0-2-18:2-phosphatidylserine [outside] (rxn18270; gapfilling)
H2O [inside] + ATP [inside] + 1-16:0-2-18:3-phosphatidylserine [inside] => ADP [inside] + Phosphate [inside] + H+ [inside] + 1-16:0-2-18:3-phosphatidylserine [outside] (rxn18271; gapfilling)
H2O [inside] + ATP [inside] + 1-(9Z-hexadecenoyl)-2-(9Z,12Z,15Z-octadecatrienoyl)-sn-glycero-3-phosphoserine [inside] => ADP [inside] + Phosphate [inside] + H+ [inside] + 1-(9Z-hexadecenoyl)-2-(9Z,12Z,15Z-octadecatrienoyl)-sn-glycero-3-phosphoserine [outside] (rxn18272; gapfilling)
H2O [inside] + ATP [inside] + 1-18:0-2-18:1-phosphatidylserine [inside] => ADP [inside] + Phosphate [inside] + H+ [inside] + 1-18:0-2-18:1-phosphatidylserine [outside] (rxn18273; gapfilling)
H2O [inside] + ATP [inside] + 1-18:0-2-18:2-phosphatidylserine [inside] => ADP [inside] + Phosphate [inside] + H+ [inside] + 1-18:0-2-18:2-phosphatidylserine [outside] (rxn18274; gapfilling)
H2O [inside] + ATP [inside] + 1-(9Z-octadecenoyl)-2-(9Z,12Z-octadecadienoyl)-sn-glycero-3-phosphoserine [inside] => ADP [inside] + Phosphate [inside] + H+ [inside] + 1-(9Z-octadecenoyl)-2-(9Z,12Z-octadecadienoyl)-sn-glycero-3-phosphoserine [outside] (rxn18275; gapfilling)
H2O [inside] + ATP [inside] + 1-18:0-2-18:3-phosphatidylserine [inside] => ADP [inside] + Phosphate [inside] + H+ [inside] + 1-18:0-2-18:3-phosphatidylserine [outside] (rxn18276; gapfilling)
H2O [inside] + ATP [inside] + 1,2-(9Z,12Z-octadecadienoyl)-sn-glycero-3-phosphoserine [inside] => ADP [inside] + Phosphate [inside] + H+ [inside] + 1,2-(9Z,12Z-octadecadienoyl)-sn-glycero-3-phosphoserine [outside] (rxn18277; gapfilling)
H2O [inside] + ATP [inside] + 1-(9Z,12Z-octadecadienoyl)-2-(9Z,12Z,15Z-octadecatrienoyl)-sn-glycero-3-phosphoserine [inside] => ADP [inside] + Phosphate [inside] + H+ [inside] + 1-(9Z,12Z-octadecadienoyl)-2-(9Z,12Z,15Z-octadecatrienoyl)-sn-glycero-3-phosphoserine [outside] (rxn18278; gapfilling)
H2O [inside] + ATP [inside] + 1,2-(9Z,12Z,15Z-octadecatrienoyl)-sn-glycero-3-phosphoserine [inside] => ADP [inside] + Phosphate [inside] + H+ [inside] + 1,2-(9Z,12Z,15Z-octadecatrienoyl)-sn-glycero-3-phosphoserine [outside] (rxn18279; gapfilling)
H2O [inside] + ATP [inside] + 1-Palmitoylglycerophosphocholine [inside] => ADP [inside] + Phosphate [inside] + H+ [inside] + 1-Palmitoylglycerophosphocholine [outside] (rxn18280; gapfilling)
H2O [inside] + ATP [inside] + 1-(9Z-hexadecenoyl)-sn-glycero-3-phosphocholine [inside] => ADP [inside] + Phosphate [inside] + H+ [inside] + 1-(9Z-hexadecenoyl)-sn-glycero-3-phosphocholine [outside] (rxn18281; gapfilling)
H2O [inside] + ATP [inside] + 1-18:0-lysoPC [inside] => ADP [inside] + Phosphate [inside] + H+ [inside] + 1-18:0-lysoPC [outside] (rxn18282; gapfilling)
H2O [inside] + ATP [inside] + 1-Oleoylglycerophosphocholine [inside] => ADP [inside] + Phosphate [inside] + H+ [inside] + 1-Oleoylglycerophosphocholine [outside] (rxn18283; gapfilling)
H2O [inside] + ATP [inside] + 1-Linoleoylglycerophosphocholine [inside] => ADP [inside] + Phosphate [inside] + H+ [inside] + 1-Linoleoylglycerophosphocholine [outside] (rxn18284; gapfilling)
H2O [inside] + ATP [inside] + 1-(9Z,12Z,15Z-octadecatrienoyl)-sn-glycero-3-phosphocholine [inside] => ADP [inside] + Phosphate [inside] + H+ [inside] + 1-(9Z,12Z,15Z-octadecatrienoyl)-sn-glycero-3-phosphocholine [outside] (rxn18285; gapfilling)
H2O [inside] + ATP [inside] + 1-16:0-lysoPE [inside] => ADP [inside] + Phosphate [inside] + H+ [inside] + 1-16:0-lysoPE [outside] (rxn18286; gapfilling)
H2O [inside] + ATP [inside] + 1-(9Z-hexadecenoyl)-sn-glycero-3-phosphoethanolamine [inside] => ADP [inside] + Phosphate [inside] + H+ [inside] + 1-(9Z-hexadecenoyl)-sn-glycero-3-phosphoethanolamine [outside] (rxn18287; gapfilling)
H2O [inside] + ATP [inside] + 1-(9Z-octadecenoyl)-sn-glycero-3-phosphoethanolamine [inside] => ADP [inside] + Phosphate [inside] + H+ [inside] + 1-(9Z-octadecenoyl)-sn-glycero-3-phosphoethanolamine [outside] (rxn18288; gapfilling)
H2O [inside] + ATP [inside] + 1-(9Z,12Z-octadecadienoyl)-sn-glycero-3-phosphoethanolamine [inside] => ADP [inside] + Phosphate [inside] + H+ [inside] + 1-(9Z,12Z-octadecadienoyl)-sn-glycero-3-phosphoethanolamine [outside] (rxn18289; gapfilling)
H2O [inside] + ATP [inside] + 1-(9Z,12Z,15Z-octadecatrienoyl)-sn-glycero-3-phosphoethanolamine [inside] => ADP [inside] + Phosphate [inside] + H+ [inside] + 1-(9Z,12Z,15Z-octadecatrienoyl)-sn-glycero-3-phosphoethanolamine [outside] (rxn18290; gapfilling)
H2O [inside] + ATP [inside] + 2-16:0-lysoPG [inside] => ADP [inside] + Phosphate [inside] + H+ [inside] + 2-16:0-lysoPG [outside] (rxn18291; gapfilling)
H2O [inside] + ATP [inside] + 2-(3E-hexadecenoyl)-sn-glycero-3-phospho-(1'-sn-glycerol) [inside] => ADP [inside] + Phosphate [inside] + H+ [inside] + 2-(3E-hexadecenoyl)-sn-glycero-3-phospho-(1'-sn-glycerol) [outside] (rxn18292; gapfilling)
H2O [inside] + ATP [inside] + 1-(9Z-octadecenoyl)-sn-glycero-3-phospho-(1'-sn-glycerol) [inside] => ADP [inside] + Phosphate [inside] + H+ [inside] + 1-(9Z-octadecenoyl)-sn-glycero-3-phospho-(1'-sn-glycerol) [outside] (rxn18293; gapfilling)
H2O [inside] + ATP [inside] + 1-(9Z,12Z-octadecadienoyl)-sn-glycero-3-phospho-(1'-sn-glycerol) [inside] => ADP [inside] + Phosphate [inside] + H+ [inside] + 1-(9Z,12Z-octadecadienoyl)-sn-glycero-3-phospho-(1'-sn-glycerol) [outside] (rxn18294; gapfilling)
H2O [inside] + ATP [inside] + 1-(9Z,12Z,15Z-octadecatrienoyl)-sn-glycero-3-phospho-(1'-sn-glycerol) [inside] => ADP [inside] + Phosphate [inside] + H+ [inside] + 1-(9Z,12Z,15Z-octadecatrienoyl)-sn-glycero-3-phospho-(1'-sn-glycerol) [outside] (rxn18295; gapfilling)
H2O [inside] + ATP [inside] + 1-(9Z,12Z,15Z-octadecatrienoyl)-2-hexadecanoyl-sn-glycero-3-phosphate [inside] => ADP [inside] + Phosphate [inside] + H+ [inside] + 1-(9Z,12Z,15Z-octadecatrienoyl)-2-hexadecanoyl-sn-glycero-3-phosphate [outside] (rxn18296; gapfilling)
H2O [inside] + ATP [inside] + 1-(9Z,12Z-octadecadienoyl)-2-(7Z-hexadecenoyl)-sn-glycero-3-phosphate [inside] => ADP [inside] + Phosphate [inside] + H+ [inside] + 1-(9Z,12Z-octadecadienoyl)-2-(7Z-hexadecenoyl)-sn-glycero-3-phosphate [outside] (rxn18297; gapfilling)
H2O [inside] + ATP [inside] + 1-(9Z,12Z,15Z-octadecatrienoyl)-2-(7Z-hexadecenoyl)-sn-glycero-3-phosphate [inside] => ADP [inside] + Phosphate [inside] + H+ [inside] + 1-(9Z,12Z,15Z-octadecatrienoyl)-2-(7Z-hexadecenoyl)-sn-glycero-3-phosphate [outside] (rxn18298; gapfilling)
H2O [inside] + ATP [inside] + 1-20:0-2-18:2-phosphatidylcholine [inside] => ADP [inside] + Phosphate [inside] + H+ [inside] + 1-20:0-2-18:2-phosphatidylcholine [outside] (rxn18299; gapfilling)
H2O [inside] + ATP [inside] + 1-(11Z-eicosenoyl)-2-(9Z,12Z-octadecadienoyl)-sn-glycero-3-phosphocholine [inside] => ADP [inside] + Phosphate [inside] + H+ [inside] + 1-(11Z-eicosenoyl)-2-(9Z,12Z-octadecadienoyl)-sn-glycero-3-phosphocholine [outside] (rxn18300; gapfilling)
H2O [inside] + ATP [inside] + 1-20:0-2-18:3-phosphatidylcholine [inside] => ADP [inside] + Phosphate [inside] + H+ [inside] + 1-20:0-2-18:3-phosphatidylcholine [outside] (rxn18301; gapfilling)
H2O [inside] + ATP [inside] + 1-(11Z-eicosenoyl)-2-(9Z,12Z,15Z-octadecatrienoyl)-sn-glycero-3-phosphocholine [inside] => ADP [inside] + Phosphate [inside] + H+ [inside] + 1-(11Z-eicosenoyl)-2-(9Z,12Z,15Z-octadecatrienoyl)-sn-glycero-3-phosphocholine [outside] (rxn18302; gapfilling)
H2O [inside] + ATP [inside] + 1-(11Z,14Z-eicosadienoyl)-2-(9Z,12Z-octadecadienoyl)-sn-glycero-3-phosphocholine [inside] => ADP [inside] + Phosphate [inside] + H+ [inside] + 1-(11Z,14Z-eicosadienoyl)-2-(9Z,12Z-octadecadienoyl)-sn-glycero-3-phosphocholine [outside] (rxn18303; gapfilling)
H2O [inside] + ATP [inside] + 1-(11Z,14Z-eicosadienoyl)-2-(9Z,12Z,15Z-octadecatrienoyl)-sn-glycero-3-phosphocholine [inside] => ADP [inside] + Phosphate [inside] + H+ [inside] + 1-(11Z,14Z-eicosadienoyl)-2-(9Z,12Z,15Z-octadecatrienoyl)-sn-glycero-3-phosphocholine [outside] (rxn18304; gapfilling)
H2O [inside] + ATP [inside] + 1-(11Z,14Z,17Z-eicosatrienoyl)-2-(9Z,12Z,15Z-octadecatrienoyl)-sn-glycero-3-phosphocholine [inside] => ADP [inside] + Phosphate [inside] + H+ [inside] + 1-(11Z,14Z,17Z-eicosatrienoyl)-2-(9Z,12Z,15Z-octadecatrienoyl)-sn-glycero-3-phosphocholine [outside] (rxn18305; gapfilling)
H2O [inside] + ATP [inside] + 1-(13Z-docosenoyl)-2-(9Z-octadecenoyl)-sn-glycero-3-phosphocholine [inside] => ADP [inside] + Phosphate [inside] + H+ [inside] + 1-(13Z-docosenoyl)-2-(9Z-octadecenoyl)-sn-glycero-3-phosphocholine [outside] (rxn18306; gapfilling)
H2O [inside] + ATP [inside] + 1-22:0-2-18:2-phosphatidylcholine [inside] => ADP [inside] + Phosphate [inside] + H+ [inside] + 1-22:0-2-18:2-phosphatidylcholine [outside] (rxn18307; gapfilling)
H2O [inside] + ATP [inside] + 1-22:0-2-18:3-phosphatidylcholine [inside] => ADP [inside] + Phosphate [inside] + H+ [inside] + 1-22:0-2-18:3-phosphatidylcholine [outside] (rxn18308; gapfilling)
H2O [inside] + ATP [inside] + 1-(13Z-docosenoyl)-2-(9Z,12Z,15Z-octadecatrienoyl)-sn-glycero-3-phosphocholine [inside] => ADP [inside] + Phosphate [inside] + H+ [inside] + 1-(13Z-docosenoyl)-2-(9Z,12Z,15Z-octadecatrienoyl)-sn-glycero-3-phosphocholine [outside] (rxn18309; gapfilling)
H2O [inside] + ATP [inside] + 1-(13Z,16Z-docosadienoyl)-2-(9Z,12Z,15Z-octadecatrienoyl)-sn-glycero-3-phosphocholine [inside] => ADP [inside] + Phosphate [inside] + H+ [inside] + 1-(13Z,16Z-docosadienoyl)-2-(9Z,12Z,15Z-octadecatrienoyl)-sn-glycero-3-phosphocholine [outside] (rxn18310; gapfilling)
H2O [inside] + ATP [inside] + 1-20:0-2-18:2-phosphatidylethanolamine [inside] => ADP [inside] + Phosphate [inside] + H+ [inside] + 1-20:0-2-18:2-phosphatidylethanolamine [outside] (rxn18311; gapfilling)
H2O [inside] + ATP [inside] + 1-(11Z-eicosenoyl)-2-(9Z,12Z-octadecadienoyl)-sn-glycero-3-phosphoethanolamine [inside] => ADP [inside] + Phosphate [inside] + H+ [inside] + 1-(11Z-eicosenoyl)-2-(9Z,12Z-octadecadienoyl)-sn-glycero-3-phosphoethanolamine [outside] (rxn18312; gapfilling)
H2O [inside] + ATP [inside] + 1-20:0-2-18:3-phosphatidylethanolamine [inside] => ADP [inside] + Phosphate [inside] + H+ [inside] + 1-20:0-2-18:3-phosphatidylethanolamine [outside] (rxn18313; gapfilling)
H2O [inside] + ATP [inside] + 1-(11Z-eicosenoyl)-2-(9Z,12Z,15Z-octadecatrienoyl)-sn-glycero-3-phosphoethanolamine [inside] => ADP [inside] + Phosphate [inside] + H+ [inside] + 1-(11Z-eicosenoyl)-2-(9Z,12Z,15Z-octadecatrienoyl)-sn-glycero-3-phosphoethanolamine [outside] (rxn18314; gapfilling)
H2O [inside] + ATP [inside] + 1-(11Z,14Z-eicosadienoyl)-2-(9Z,12Z-octadecadienoyl)-sn-glycero-3-phosphoethanolamine [inside] => ADP [inside] + Phosphate [inside] + H+ [inside] + 1-(11Z,14Z-eicosadienoyl)-2-(9Z,12Z-octadecadienoyl)-sn-glycero-3-phosphoethanolamine [outside] (rxn18315; gapfilling)
H2O [inside] + ATP [inside] + 1-(11Z,14Z-eicosadienoyl)-2-(9Z,12Z,15Z-octadecatrienoyl)-sn-glycero-3-phosphoethanolamine [inside] => ADP [inside] + Phosphate [inside] + H+ [inside] + 1-(11Z,14Z-eicosadienoyl)-2-(9Z,12Z,15Z-octadecatrienoyl)-sn-glycero-3-phosphoethanolamine [outside] (rxn18316; gapfilling)
H2O [inside] + ATP [inside] + 1-(11Z,14Z,17Z-eicosatrienoyl)-2-(9Z,12Z,15Z-octadecatrienoyl)-sn-glycero-3-phosphoethanolamine [inside] => ADP [inside] + Phosphate [inside] + H+ [inside] + 1-(11Z,14Z,17Z-eicosatrienoyl)-2-(9Z,12Z,15Z-octadecatrienoyl)-sn-glycero-3-phosphoethanolamine [outside] (rxn18317; gapfilling)
H2O [inside] + ATP [inside] + 1-22:0-2-18:2-phosphatidylethanolamine [inside] => ADP [inside] + Phosphate [inside] + H+ [inside] + 1-22:0-2-18:2-phosphatidylethanolamine [outside] (rxn18318; gapfilling)
H2O [inside] + ATP [inside] + 1-22:0-2-18:3-phosphatidylethanolamine [inside] => ADP [inside] + Phosphate [inside] + H+ [inside] + 1-22:0-2-18:3-phosphatidylethanolamine [outside] (rxn18319; gapfilling)
H2O [inside] + ATP [inside] + 1-24:0-2-18:2-phosphatidylethanolamine [inside] => ADP [inside] + Phosphate [inside] + H+ [inside] + 1-24:0-2-18:2-phosphatidylethanolamine [outside] (rxn18320; gapfilling)
H2O [inside] + ATP [inside] + 1-24:0-2-18:3-phosphatidylethanolamine [inside] => ADP [inside] + Phosphate [inside] + H+ [inside] + 1-24:0-2-18:3-phosphatidylethanolamine [outside] (rxn18321; gapfilling)
H2O [inside] + ATP [inside] + 1-(15Z-tetracosenoyl)-2-(9Z,12Z-octadecadienoyl)-sn-glycero-3-phosphoethanolamine [inside] => ADP [inside] + Phosphate [inside] + H+ [inside] + 1-(15Z-tetracosenoyl)-2-(9Z,12Z-octadecadienoyl)-sn-glycero-3-phosphoethanolamine [outside] (rxn18322; gapfilling)
H2O [inside] + ATP [inside] + 1-(15Z-tetracosenoyl)-2-(9Z,12Z,15Z-octadecatrienoyl)-sn-glycero-3-phosphoethanolamine [inside] => ADP [inside] + Phosphate [inside] + H+ [inside] + 1-(15Z-tetracosenoyl)-2-(9Z,12Z,15Z-octadecatrienoyl)-sn-glycero-3-phosphoethanolamine [outside] (rxn18323; gapfilling)
H2O [inside] + ATP [inside] + 1-20:0-2-18:1-phosphatidylserine [inside] => ADP [inside] + Phosphate [inside] + H+ [inside] + 1-20:0-2-18:1-phosphatidylserine [outside] (rxn18324; gapfilling)
H2O [inside] + ATP [inside] + 1-20:0-2-18:2-phosphatidylserine [inside] => ADP [inside] + Phosphate [inside] + H+ [inside] + 1-20:0-2-18:2-phosphatidylserine [outside] (rxn18325; gapfilling)
H2O [inside] + ATP [inside] + 1-20:0-2-18:3-phosphatidylserine [inside] => ADP [inside] + Phosphate [inside] + H+ [inside] + 1-20:0-2-18:3-phosphatidylserine [outside] (rxn18326; gapfilling)
H2O [inside] + ATP [inside] + 1-(11Z-eicosenoyl)-2-(9Z,12Z-octadecadienoyl)-sn-glycero-3-phosphoserine [inside] => ADP [inside] + Phosphate [inside] + H+ [inside] + 1-(11Z-eicosenoyl)-2-(9Z,12Z-octadecadienoyl)-sn-glycero-3-phosphoserine [outside] (rxn18327; gapfilling)
H2O [inside] + ATP [inside] + 1-(11Z-eicosenoyl)-2-(9Z,12Z,15Z-octadecadienoyl)-sn-glycero-3-phosphoserine [inside] => ADP [inside] + Phosphate [inside] + H+ [inside] + 1-(11Z-eicosenoyl)-2-(9Z,12Z,15Z-octadecadienoyl)-sn-glycero-3-phosphoserine [outside] (rxn18328; gapfilling)
H2O [inside] + ATP [inside] + 1-(11Z,14Z-eicosadienoyl)-2-(9Z,12Z-octadecatrienoyl)-sn-glycero-3-phosphoserine [inside] => ADP [inside] + Phosphate [inside] + H+ [inside] + 1-(11Z,14Z-eicosadienoyl)-2-(9Z,12Z-octadecatrienoyl)-sn-glycero-3-phosphoserine [outside] (rxn18329; gapfilling)
H2O [inside] + ATP [inside] + 1-(11Z,14Z-eicosadienoyl)-2-(9Z,12Z,15Z-octadecadienoyl)-sn-glycero-3-phosphoserine [inside] => ADP [inside] + Phosphate [inside] + H+ [inside] + 1-(11Z,14Z-eicosadienoyl)-2-(9Z,12Z,15Z-octadecadienoyl)-sn-glycero-3-phosphoserine [outside] (rxn18330; gapfilling)
H2O [inside] + ATP [inside] + 1-(11Z,14Z,17Z-eicosatrienoyl)-2-(9Z,12Z,15Z-octadecadienoyl)-sn-glycero-3-phosphoserine [inside] => ADP [inside] + Phosphate [inside] + H+ [inside] + 1-(11Z,14Z,17Z-eicosatrienoyl)-2-(9Z,12Z,15Z-octadecadienoyl)-sn-glycero-3-phosphoserine [outside] (rxn18331; gapfilling)
H2O [inside] + ATP [inside] + 1-22:0-2-18:1-phosphatidylserine [inside] => ADP [inside] + Phosphate [inside] + H+ [inside] + 1-22:0-2-18:1-phosphatidylserine [outside] (rxn18332; gapfilling)
H2O [inside] + ATP [inside] + 1-22:0-2-18:2-phosphatidylserine [inside] => ADP [inside] + Phosphate [inside] + H+ [inside] + 1-22:0-2-18:2-phosphatidylserine [outside] (rxn18333; gapfilling)
H2O [inside] + ATP [inside] + 1-22:0-2-18:3-phosphatidylserine [inside] => ADP [inside] + Phosphate [inside] + H+ [inside] + 1-22:0-2-18:3-phosphatidylserine [outside] (rxn18334; gapfilling)
H2O [inside] + ATP [inside] + 1-(13Z-docosenoyl)-2-(9Z,12Z,15Z-octadecadienoyl)-sn-glycero-3-phosphoserine [inside] => ADP [inside] + Phosphate [inside] + H+ [inside] + 1-(13Z-docosenoyl)-2-(9Z,12Z,15Z-octadecadienoyl)-sn-glycero-3-phosphoserine [outside] (rxn18335; gapfilling)
H2O [inside] + ATP [inside] + 1-24:0-2-18:1-phosphatidylserine [inside] => ADP [inside] + Phosphate [inside] + H+ [inside] + 1-24:0-2-18:1-phosphatidylserine [outside] (rxn18336; gapfilling)
H2O [inside] + ATP [inside] + 1-24:0-2-18:2-phosphatidylserine [inside] => ADP [inside] + Phosphate [inside] + H+ [inside] + 1-24:0-2-18:2-phosphatidylserine [outside] (rxn18337; gapfilling)
H2O [inside] + ATP [inside] + 1-24:0-2-18:3-phosphatidylserine [inside] => ADP [inside] + Phosphate [inside] + H+ [inside] + 1-24:0-2-18:3-phosphatidylserine [outside] (rxn18338; gapfilling)
H2O [inside] + ATP [inside] + 1-(15Z-tetracosenoyl)-2-(9Z,12Z-octadecadienoyl)-sn-glycero-3-phosphoserine [inside] => ADP [inside] + Phosphate [inside] + H+ [inside] + 1-(15Z-tetracosenoyl)-2-(9Z,12Z-octadecadienoyl)-sn-glycero-3-phosphoserine [outside] (rxn18339; gapfilling)
H2O [inside] + ATP [inside] + 1-26:0-2-18:2-phosphatidylserine [inside] => ADP [inside] + Phosphate [inside] + H+ [inside] + 1-26:0-2-18:2-phosphatidylserine [outside] (rxn18340; gapfilling)
H2O [inside] + ATP [inside] + 1-26:0-2-18:3-phosphatidylserine [inside] => ADP [inside] + Phosphate [inside] + H+ [inside] + 1-26:0-2-18:3-phosphatidylserine [outside] (rxn18341; gapfilling)
H2O [inside] + ATP [inside] + 1-(15Z-tetracosenoyl)-2-(9Z,12Z,15Z-octadecadienoyl)-sn-glycero-3-phosphoserine [inside] => ADP [inside] + Phosphate [inside] + H+ [inside] + 1-(15Z-tetracosenoyl)-2-(9Z,12Z,15Z-octadecadienoyl)-sn-glycero-3-phosphoserine [outside] (rxn18342; gapfilling)
H2O [inside] + ATP [inside] + dipalmitoyl phosphatidate [inside] => ADP [inside] + Phosphate [inside] + H+ [inside] + dipalmitoyl phosphatidate [outside] (rxn18343; gapfilling)
H2O [inside] + ATP [inside] + distearoyl phosphatidate [inside] => ADP [inside] + Phosphate [inside] + H+ [inside] + distearoyl phosphatidate [outside] (rxn18344; gapfilling)
H2O [inside] + ATP [inside] + 1-octadecanoyl-sn-glycerol 3-phosphate [inside] => ADP [inside] + Phosphate [inside] + H+ [inside] + 1-octadecanoyl-sn-glycerol 3-phosphate [outside] (rxn18345; gapfilling)
H2O [inside] + ATP [inside] + 2-14:0-lysoPG [inside] => ADP [inside] + Phosphate [inside] + H+ [inside] + 2-14:0-lysoPG [outside] (rxn18346; gapfilling)
H2O [inside] + ATP [inside] + 2-12:0-lysoPG [inside] => ADP [inside] + Phosphate [inside] + H+ [inside] + 2-12:0-lysoPG [outside] (rxn18347; gapfilling)
H2O [inside] + ATP [inside] + Phosphatidylglycerophosphate (dihexadec-9-enoyl, n-C16:1) [inside] => ADP [inside] + Phosphate [inside] + H+ [inside] + Phosphatidylglycerophosphate (dihexadec-9-enoyl, n-C16:1) [outside] (rxn18348; gapfilling)
H2O [inside] + ATP [inside] + phosphatidylglycerol (dihexadec-9-enoyl, n-C16:1) [inside] => ADP [inside] + Phosphate [inside] + H+ [inside] + phosphatidylglycerol (dihexadec-9-enoyl, n-C16:1) [outside] (rxn18349; gapfilling)
H2O [inside] + ATP [inside] + dipalmitoyl-L-1-phosphatidyl-inositol [inside] => ADP [inside] + Phosphate [inside] + H+ [inside] + dipalmitoyl-L-1-phosphatidyl-inositol [outside] (rxn18350; gapfilling)
H2O [inside] + ATP [inside] + dipalmitoyl-1-phosphatidyl-1D-myo-inositol 4-phosphate [inside] => ADP [inside] + Phosphate [inside] + H+ [inside] + dipalmitoyl-1-phosphatidyl-1D-myo-inositol 4-phosphate [outside] (rxn18351; gapfilling)
H2O [inside] + ATP [inside] + phosphatidylglycerophosphate (1-18:1(9Z), 2-16:1) [inside] => ADP [inside] + Phosphate [inside] + H+ [inside] + phosphatidylglycerophosphate (1-18:1(9Z), 2-16:1) [outside] (rxn18352; gapfilling)
H2O [inside] + ATP [inside] + (2-{[2,3-bis(octadecanoyloxy)propyl phosphonato]oxy}ethyl)trimethylazanium [inside] => ADP [inside] + Phosphate [inside] + H+ [inside] + (2-{[2,3-bis(octadecanoyloxy)propyl phosphonato]oxy}ethyl)trimethylazanium [outside] (rxn18353; gapfilling)
H2O [inside] + ATP [inside] + 1-Acyl-sn-glycerol 3-phosphate [inside] => ADP [inside] + Phosphate [inside] + H+ [inside] + 1-Acyl-sn-glycerol 3-phosphate [outside] (rxn18354; gapfilling)
H2O [inside] + ATP [inside] + Cl- [outside] => ADP [inside] + Phosphate [inside] + H+ [inside] + Cl- [inside] (rxn18355; gapfilling)
H2O [inside] + ATP [inside] + Arsenite [inside] => ADP [inside] + Phosphate [inside] + H+ [inside] + Arsenite [outside] (rxn18356; gapfilling)
H2O [inside] + ATP [inside] + Monosaccharides [outside] <=> ADP [inside] + Phosphate [inside] + H+ [inside] + Monosaccharides [inside] (rxn18357; gapfilling)
H2O [inside] + ATP [inside] + Deoxynojirimycin [outside] => ADP [inside] + Phosphate [inside] + H+ [inside] + Deoxynojirimycin [inside] (rxn18358; gapfilling)
H2O [inside] + ATP [inside] + 1-deoxyxylonojirimycin [outside] => ADP [inside] + Phosphate [inside] + H+ [inside] + 1-deoxyxylonojirimycin [inside] (rxn18359; gapfilling)
H2O [inside] + ATP [inside] + alpha-D-Galactose [outside] => ADP [inside] + Phosphate [inside] + H+ [inside] + alpha-D-Galactose [inside] (rxn18360; gapfilling)
H2O [inside] + ATP [inside] + alpha-D-Glucose [outside] => ADP [inside] + Phosphate [inside] + H+ [inside] + alpha-D-Glucose [inside] (rxn18361; gapfilling)
H2O [inside] + ATP [inside] + D-Altrose [outside] => ADP [inside] + Phosphate [inside] + H+ [inside] + D-Altrose [inside] (rxn18362; gapfilling)
H2O [inside] + ATP [inside] + alpha-L-arabinopyranose [outside] => ADP [inside] + Phosphate [inside] + H+ [inside] + alpha-L-arabinopyranose [inside] (rxn18363; gapfilling)
H2O [inside] + ATP [inside] + beta-D-Fructose [outside] => ADP [inside] + Phosphate [inside] + H+ [inside] + beta-D-Fructose [inside] (rxn18364; gapfilling)
H2O [inside] + ATP [inside] + beta-D-Xylose [outside] => ADP [inside] + Phosphate [inside] + H+ [inside] + beta-D-Xylose [inside] (rxn18365; gapfilling)
H2O [inside] + ATP [inside] + beta-L-arabinopyranose [outside] => ADP [inside] + Phosphate [inside] + H+ [inside] + beta-L-arabinopyranose [inside] (rxn18366; gapfilling)
H2O [inside] + ATP [inside] + Kanosamine [outside] => ADP [inside] + Phosphate [inside] + H+ [inside] + Kanosamine [inside] (rxn18367; gapfilling)
H2O [inside] + ATP [inside] + alpha-L-fucopyranose [outside] => ADP [inside] + Phosphate [inside] + H+ [inside] + alpha-L-fucopyranose [inside] (rxn18368; gapfilling)
H2O [inside] + ATP [inside] + alpha-D-fructofuranose [outside] => ADP [inside] + Phosphate [inside] + H+ [inside] + alpha-D-fructofuranose [inside] (rxn18370; gapfilling)
H2O [inside] + ATP [inside] + Fructose(pyranose) [outside] => ADP [inside] + Phosphate [inside] + H+ [inside] + Fructose(pyranose) [inside] (rxn18371; gapfilling)
H2O [inside] + ATP [inside] + beta-D-fructopyranose [outside] => ADP [inside] + Phosphate [inside] + H+ [inside] + beta-D-fructopyranose [inside] (rxn18372; gapfilling)
H2O [inside] + ATP [inside] + alpha-L-fructopyranose [outside] => ADP [inside] + Phosphate [inside] + H+ [inside] + alpha-L-fructopyranose [inside] (rxn18373; gapfilling)
H2O [inside] + ATP [inside] + beta-L-fructopyranose [outside] => ADP [inside] + Phosphate [inside] + H+ [inside] + beta-L-fructopyranose [inside] (rxn18374; gapfilling)
H2O [inside] + ATP [inside] + alpha-L-fructofuranose [outside] => ADP [inside] + Phosphate [inside] + H+ [inside] + alpha-L-fructofuranose [inside] (rxn18375; gapfilling)
H2O [inside] + ATP [inside] + beta-L-fructofuranose [outside] => ADP [inside] + Phosphate [inside] + H+ [inside] + beta-L-fructofuranose [inside] (rxn18376; gapfilling)
H2O [inside] + ATP [inside] + Neuraminic acid [outside] => ADP [inside] + Phosphate [inside] + H+ [inside] + Neuraminic acid [inside] (rxn18377; gapfilling)
H2O [inside] + ATP [inside] + beta-L-mannose [outside] => ADP [inside] + Phosphate [inside] + H+ [inside] + beta-L-mannose [inside] (rxn18378; gapfilling)
H2O [inside] + ATP [inside] + alpha-L-mannose [outside] => ADP [inside] + Phosphate [inside] + H+ [inside] + alpha-L-mannose [inside] (rxn18379; gapfilling)
H2O [inside] + ATP [inside] + 2-oxo-2H-pyran [outside] => ADP [inside] + Phosphate [inside] + H+ [inside] + 2-oxo-2H-pyran [inside] (rxn18380; gapfilling)
H2O [inside] + ATP [inside] + L-streptose [outside] => ADP [inside] + Phosphate [inside] + H+ [inside] + L-streptose [inside] (rxn18381; gapfilling)
H2O [inside] + ATP [inside] + beta-D-lyxopyranose [outside] => ADP [inside] + Phosphate [inside] + H+ [inside] + beta-D-lyxopyranose [inside] (rxn18382; gapfilling)
H2O [inside] + ATP [inside] + alpha-L-lyxopyranose [outside] => ADP [inside] + Phosphate [inside] + H+ [inside] + alpha-L-lyxopyranose [inside] (rxn18383; gapfilling)
H2O [inside] + ATP [inside] + dideoxy-dihydrostreptose [outside] => ADP [inside] + Phosphate [inside] + H+ [inside] + dideoxy-dihydrostreptose [inside] (rxn18384; gapfilling)
H2O [inside] + ATP [inside] + L-dihydrostreptose [outside] => ADP [inside] + Phosphate [inside] + H+ [inside] + L-dihydrostreptose [inside] (rxn18385; gapfilling)
H2O [inside] + ATP [inside] + L-olivose [outside] => ADP [inside] + Phosphate [inside] + H+ [inside] + L-olivose [inside] (rxn18386; gapfilling)
H2O [inside] + ATP [inside] + D-olivose [outside] => ADP [inside] + Phosphate [inside] + H+ [inside] + D-olivose [inside] (rxn18387; gapfilling)
H2O [inside] + ATP [inside] + L-digitoxose [outside] => ADP [inside] + Phosphate [inside] + H+ [inside] + L-digitoxose [inside] (rxn18388; gapfilling)
H2O [inside] + ATP [inside] + beta-D-arabinofuranose [outside] => ADP [inside] + Phosphate [inside] + H+ [inside] + beta-D-arabinofuranose [inside] (rxn18389; gapfilling)
H2O [inside] + ATP [inside] + alpha-D-arabinofuranose [outside] => ADP [inside] + Phosphate [inside] + H+ [inside] + alpha-D-arabinofuranose [inside] (rxn18390; gapfilling)
H2O [inside] + ATP [inside] + alpha-L-Arabinose [outside] => ADP [inside] + Phosphate [inside] + H+ [inside] + alpha-L-Arabinose [inside] (rxn18391; gapfilling)
H2O [inside] + ATP [inside] + beta-L-Arabinose [outside] => ADP [inside] + Phosphate [inside] + H+ [inside] + beta-L-Arabinose [inside] (rxn18392; gapfilling)
H2O [inside] + ATP [inside] + alpha-D-arabinopyranose [outside] => ADP [inside] + Phosphate [inside] + H+ [inside] + alpha-D-arabinopyranose [inside] (rxn18393; gapfilling)
H2O [inside] + ATP [inside] + beta-D-arabinopyranose [outside] => ADP [inside] + Phosphate [inside] + H+ [inside] + beta-D-arabinopyranose [inside] (rxn18394; gapfilling)
H2O [inside] + ATP [inside] + D-alpha-D-heptose [outside] => ADP [inside] + Phosphate [inside] + H+ [inside] + D-alpha-D-heptose [inside] (rxn18395; gapfilling)
H2O [inside] + ATP [inside] + beta-D-Glucuronic acid [outside] => ADP [inside] + Phosphate [inside] + H+ [inside] + beta-D-Glucuronic acid [inside] (rxn18396; gapfilling)
H2O [inside] + ATP [inside] + alpha-D-glucosamine [outside] => ADP [inside] + Phosphate [inside] + H+ [inside] + alpha-D-glucosamine [inside] (rxn18397; gapfilling)
H2O [inside] + ATP [inside] + beta-D-Glucosamine [outside] => ADP [inside] + Phosphate [inside] + H+ [inside] + beta-D-Glucosamine [inside] (rxn18398; gapfilling)
H2O [inside] + ATP [inside] + N-acetyl-alpha-D-glucosamine [outside] => ADP [inside] + Phosphate [inside] + H+ [inside] + N-acetyl-alpha-D-glucosamine [inside] (rxn18399; gapfilling)
H2O [inside] + ATP [inside] + N-Acetyl-beta-D-galactosamine [outside] => ADP [inside] + Phosphate [inside] + H+ [inside] + N-Acetyl-beta-D-galactosamine [inside] (rxn18400; gapfilling)
H2O [inside] + ATP [inside] + beta-D-Mannose [outside] => ADP [inside] + Phosphate [inside] + H+ [inside] + beta-D-Mannose [inside] (rxn18401; gapfilling)
H2O [inside] + ATP [inside] + 5-chloro-5-deoxy-D-ribose [outside] => ADP [inside] + Phosphate [inside] + H+ [inside] + 5-chloro-5-deoxy-D-ribose [inside] (rxn18402; gapfilling)
H2O [inside] + ATP [inside] + 5-chloro-5-deoxy-D-ribono-gamma-lactone [outside] => ADP [inside] + Phosphate [inside] + H+ [inside] + 5-chloro-5-deoxy-D-ribono-gamma-lactone [inside] (rxn18403; gapfilling)
H2O [inside] + ATP [inside] + 1,6-Anhydro-beta-D-glucose [outside] => ADP [inside] + Phosphate [inside] + H+ [inside] + 1,6-Anhydro-beta-D-glucose [inside] (rxn18404; gapfilling)
H2O [inside] + ATP [inside] + 2,3,6-trideoxy-L-threo-hexose [outside] => ADP [inside] + Phosphate [inside] + H+ [inside] + 2,3,6-trideoxy-L-threo-hexose [inside] (rxn18405; gapfilling)
H2O [inside] + ATP [inside] + beta-D-Fucose [outside] => ADP [inside] + Phosphate [inside] + H+ [inside] + beta-D-Fucose [inside] (rxn18406; gapfilling)
H2O [inside] + ATP [inside] + L-Galactose [outside] => ADP [inside] + Phosphate [inside] + H+ [inside] + L-Galactose [inside] (rxn18407; gapfilling)
H2O [inside] + ATP [inside] + 3,6-anhydro-alpha-L-galactopyranose [outside] => ADP [inside] + Phosphate [inside] + H+ [inside] + 3,6-anhydro-alpha-L-galactopyranose [inside] (rxn18408; gapfilling)
H2O [inside] + ATP [inside] + N-acetyl-alphaD-mannosamine [outside] => ADP [inside] + Phosphate [inside] + H+ [inside] + N-acetyl-alphaD-mannosamine [inside] (rxn18409; gapfilling)
H2O [inside] + ATP [inside] + alpha-D-Mannose [outside] => ADP [inside] + Phosphate [inside] + H+ [inside] + alpha-D-Mannose [inside] (rxn18410; gapfilling)
H2O [inside] + ATP [inside] + 4-O-methyl-alpha-D-glucuronate [outside] => ADP [inside] + Phosphate [inside] + H+ [inside] + 4-O-methyl-alpha-D-glucuronate [inside] (rxn18411; gapfilling)
H2O [inside] + ATP [inside] + D-Rhamnose [outside] => ADP [inside] + Phosphate [inside] + H+ [inside] + D-Rhamnose [inside] (rxn18412; gapfilling)
H2O [inside] + ATP [inside] + 3-acetamido-3,6-dideoxy-alpha-D-galactopyranose [outside] => ADP [inside] + Phosphate [inside] + H+ [inside] + 3-acetamido-3,6-dideoxy-alpha-D-galactopyranose [inside] (rxn18413; gapfilling)
H2O [inside] + ATP [inside] + L-oleandrose [outside] => ADP [inside] + Phosphate [inside] + H+ [inside] + L-oleandrose [inside] (rxn18414; gapfilling)
H2O [inside] + ATP [inside] + D-oliose [outside] => ADP [inside] + Phosphate [inside] + H+ [inside] + D-oliose [inside] (rxn18415; gapfilling)